MNXR133643: alcohol dehydrogenase

Reaction: NADH + 7-cis-Retinal = 7-cis-Retinol + NAD(+)
Not balanced or not checked.
EC numbers: 1.1.1.1 (alcohol dehydrogenase)

The same reaction in each source database:
- SABIO-RK 8038: NAD+ + 7-cis-Retinol = NADH + H+ + 7-cis-Retinal
